Pathway: tRNA-queuosine biosynthesis
Organism: Anaeromyxobacter dehalogenans (strain ATCC BAA-258 / DSM 21875 / 2CP-1)

Class: tRNA modification

Member: S-adenosylmethionine:tRNA ribosyltransferase-isomerase, gene queA (A2cp1_1406), UniProt B8JH48, EC 2.4.99.17
  7-aminomethyl-7-carbaguanosine(34) in tRNA + S-adenosyl-L-methionine = epoxyqueuosine(34) in tRNA + adenine + L-methionine + 2 H(+) [RHEA:32155]
  Location: Cytoplasm
  Evidence for the pathway: by sequence model
Member: NADPH-dependent 7-cyano-7-deazaguanine reductase, gene queF (A2cp1_4244), UniProt B8JAR2, EC 1.7.1.13
  7-aminomethyl-7-carbaguanine + 2 NADP(+) = 7-cyano-7-carbaguanine + 2 NADPH + 3 H(+) [RHEA:13409]
  Location: Cytoplasm
  Function: Catalyzes the NADPH-dependent reduction of 7-cyano-7-deazaguanine (preQ0) to 7-aminomethyl-7-deazaguanine (preQ1).
  Evidence for the pathway: by sequence model
